Photosynthesis (SMP0012089, PW012952)

Organism: Arabidopsis thaliana
Category: Metabolite Pathway / Metabolic

Description:
Photosynthesis involves the transfer and harvesting of energy from sunlight and the fixation of carbon dioxide into carbohydrates. This process occurs in higher plants, including Arabidopsis thaliana. Oxygenic photosynthesis requires water, which acts as an electron donor molecule. The reactions which involve the trapping of sunlight are known as "light reactions", and result in the production of NADPH, adenosine triphosphate, and molecular oxygen. The "dark reactions" are known as the Calvin cycle, and involve the use of the products of the light reactions to fix carbon dioxide and produce carbohydrates. Photosynthesis begins with photosystem II, located in the thylakoid membrane within chloroplasts, which captures light energy to transfer electrons from water to plastoquinone. This process generates oxygen as well as a proton gradient used to synthesize ATP. The D1/D2 (psbA/psbD) reaction center heterodimer binds P680, the primary electron donor of PSII as well as several subsequent electron acceptors. Next, the cytochrome b6-f complex mediates electron transfer between photosystem II (PSII) and photosystem I (PSI). Plastoquinol shuttles electrons from PSII to cytochrome b6-f complex. Plastocyanin shuttles electrons from cytochrome b6-f complex to PSI. Photosystem I is a plastocyanin-ferredoxin oxidoreductase which uses light energy to transfer an electron from the donor P700 chlorophyll pair to the electron acceptors A0, A1, FX, FA and FB in turn. The function of PSI is to produce the NADPH necessary for the reduction of CO2 in the Calvin-Benson cycle. Finally, the proton gradient allows ATPase to synthesize ATP from ADP. The light-independent Calvin-Benson cycle consist of nine reactions that take place in the chloroplast stroma. Beginning with the enzyme RuBisCO, D-ribulose-1,5-bisphosphate is converted into 3-phosphoglyceric acid. It requires magnesium ion as a cofactor. Next, chloroplastic glyceraldehyde 3-phosphate dehydrogenase catalyzes the conversion of glyceric acid 1,3-biphosphate into D-glyceraldehyde 3-phosphate. Then triose-phosphate isomerase catalyzes the conversion of D-glyceraldehyde 3-phosphate into dihydroxyacetone phosphate. Next, the enzyme fructose-bisphosphate aldolase catalyzes the conversion of dihydroxyacetone phosphate into fructose 1,6-bisphosphate. Then fructose-1,6-bisphosphatase catalyzes the conversion of fructose 1,6-bisphosphate into fructose-6-phosphate. It requires magnesium ion as a cofactor. Next, transketolase catalyzes the conversion of fructose-6-phosphate into xylulose 5-phosphate. It requires a divalent metal cation and thiamine diphosphate as cofactors. Then the enzyme ribulose-phosphate 3-epimerase is catalyzes the interconverson of xylulose 5-phosphate and D-ribulose 5-phosphate. Lastly, phosphoribulokinase catalyzes the conversion of D-ribulose 5-phosphate to regenerate D-ribulose-1,5-bisphosphate. An alternative pathway intersects the Calvin-Benson cycle providing another route to synthesize D-ribulose 5-phosphate and D-xylulose 5-phosphate, which both feed back into the main cycle, from dihydroxyacetone phosphate. This subpathway begins with the predicted enzyme sedoheptulose-1,7-bisphosphate aldolase theorized to catalyze the converson of glycerone phosphate and D-erythrose 4-phosphate into sedoheptulose-1,7-bisphosphate. Next, sedoheptulose-1,7-bisphosphatase catalyzes the conversion of sedoheptulose-1,7-bisphosphate into D-sedoheptulose 7-phosphate. Next, transketolase catalyzes the converson of D-sedoheptulose 7-phosphate into D-ribose 5-phosphate and D-xylulose 5-phosphate (which feeds back into the main cycle). Lastly, ribose-5-phosphate isomerase is the probable enzyme that catalyzes the interconverson of D-ribose 5-phosphate and D-ribulose 5-phosphate. D-ribulose 5-phosphate feeds back into the main cycle.

Reactions and transport:
1. Phosphate + Adenosine diphosphate => Adenosine triphosphate; enzyme: F-type ATPase (Chloroplast) (AT2G07707, atpI, atpB, ATPC1, ATPD, atpH, atpA, atpE); in Chloroplast
2. 4 plastocyanin (DRT112) => 4 plastocyanin (DRT112) + 4 Electron; enzyme: Photosystem I (psaA, PSAG, PSAL, psaD1, psaE1, PSAK, PSAN, PSAF, psaB, psaC, psaJ, PSAO, psaI, PSAH2); EC 1.97.1.12; in Chloroplast
3. 4 plastocyanin (DRT112) + 4 Electron => 4 plastocyanin (DRT112); enzyme: cytochrome b6-f complex (petD, petA, PETC); EC 1.10.9.1; in Chloroplast
4. 2 Hydrogen Ion + 2 NADP + 4 Electron => 2 NADPH; enzyme: ferredoxin-NADP+ reductase (FNR1); in Chloroplast
5. 2 Water => Oxygen + 4 Hydrogen Ion + 4 Electron; enzyme: Photosystem II (PSBW, psbT, psbL, psbK, psbJ, PPD1, psbH, PSB27, ALB3, psbM, psbI, psbA, PSBQA, PSBP-1, PSBR, psbC, psbE, PSBO1, NPQ4, PSB28, psbD, psbF, psbB); in Chloroplast
6. 4 Hydrogen Ion + 2 plastoquinone + 4 Electron => 2 plastoquinol; enzyme: Photosystem II (PSBW, psbT, psbL, psbK, psbJ, PPD1, psbH, PSB27, ALB3, psbM, psbI, psbA, PSBQA, PSBP-1, PSBR, psbC, psbE, PSBO1, NPQ4, PSB28, psbD, psbF, psbB); EC 1.10.3.9; in Chloroplast
7. 2 plastoquinol + 8 Hydrogen Ion => 8 Hydrogen Ion + 2 plastoquinone + 4 Electron; enzyme: cytochrome b6-f complex (petD, petA, PETC); EC 1.10.9.1; in Chloroplast
8. 4 oxidized ferredoxin [iron-sulfur] cluster + 4 Electron => 4 reduced ferredoxin [iron-sulfur] cluster; enzyme: Photosystem I (psaA, PSAG, PSAL, psaD1, psaE1, PSAK, PSAN, PSAF, psaB, psaC, psaJ, PSAO, psaI, PSAH2); in Chloroplast
9. 4 reduced ferredoxin [iron-sulfur] cluster => 4 oxidized ferredoxin [iron-sulfur] cluster + 4 Electron; enzyme: ferredoxin-NADP+ reductase (FNR1); in Chloroplast
10. 3-Phosphoglyceric acid + Adenosine triphosphate <=> Glyceric acid 1,3-biphosphate + Adenosine diphosphate; enzyme: Phosphoglycerate kinase 1, chloroplastic (PGK1); in Chloroplast
11. Hydrogen Ion + Glyceric acid 1,3-biphosphate + NADPH => Phosphate + D-Glyceraldehyde 3-phosphate + NADP; enzyme: chloroplastic glyceraldehyde 3-phosphate dehydrogenase (GAPA); EC 1.2.1.13; in Chloroplast
12. D-Glyceraldehyde 3-phosphate <=> Dihydroxyacetone phosphate; enzyme: triose-phosphate isomerase (TIM); EC 5.3.1.1; in Chloroplast
13. D-Glyceraldehyde 3-phosphate + Dihydroxyacetone phosphate <=> Fructose 1,6-bisphosphate; enzyme: fructose-bisphosphate aldolase (chloroplastic) (FBA1); EC 4.1.2.13; in Chloroplast
14. Fructose 1,6-bisphosphate + Water => Phosphate + Fructose 6-phosphate; enzyme: fructose-1,6-bisphosphatase (chloroplastic) (HCEF1); EC 3.1.3.11; in Chloroplast
15. Fructose 6-phosphate + D-Glyceraldehyde 3-phosphate <=> Xylulose 5-phosphate + D-Erythrose 4-phosphate; enzyme: transketolase-1 (AT3G60750); EC 2.2.1.1; in Chloroplast
16. Xylulose 5-phosphate <=> D-Ribulose 5-phosphate; enzyme: ribulose-phosphate 3-epimerase (AT1G63290); EC 5.1.3.1; in Chloroplast
17. D-Ribulose 5-phosphate + Adenosine triphosphate <=> Hydrogen Ion + Adenosine diphosphate + D-ribulose-1,5-bisphosphate; enzyme: phosphoribulokinase (PRK); EC 2.7.1.19; in Chloroplast
18. Water + Carbon dioxide + D-ribulose-1,5-bisphosphate => 2 Hydrogen Ion + 2 3-Phosphoglyceric acid; enzyme: RuBisCO (RBCS1A, rbcL); in Chloroplast
19. D-Erythrose 4-phosphate + Dihydroxyacetone phosphate <=> Sedoheptulose 1,7-bisphosphate; enzyme: sedoheptulose-1,7-bisphosphate aldolase (?); EC 4.1.2.-; in Chloroplast
20. Water + Sedoheptulose 1,7-bisphosphate => Phosphate + D-sedoheptulose 7-phosphate; enzyme: sedoheptulose-1,7-bisphosphatase (At3g55800); EC 3.1.3.37; in Chloroplast
21. D-Glyceraldehyde 3-phosphate + D-sedoheptulose 7-phosphate <=> Xylulose 5-phosphate + D-Ribose 5-phosphate; enzyme: transketolase-1 (AT3G60750); in Chloroplast
22. D-Ribose 5-phosphate <=> D-Ribulose 5-phosphate; enzyme: ribose-5-phosphate isomerase 1 (RSW10); in Chloroplast

Proteins:
RuBisCO l small subunit (RBCS1A, P10795); RuBisCO l large subunit (rbcL, O03042); chloroplastic glyceraldehyde 3-phosphate dehydrogenase (GAPA, P25856); sedoheptulose-1,7-bisphosphatase (At3g55800, P46283); sedoheptulose-1,7-bisphosphate aldolase (?, Z0Z000); fructose-1,6-bisphosphatase (chloroplastic) (HCEF1, P25851); triose-phosphate isomerase (TIM, Q9SKP6); ribulose-phosphate 3-epimerase (AT1G63290, Q9C8T3); transketolase-1 (AT3G60750, Q8RWV0); photosystem II protein D2 (psbD, P56761); photosystem II protein D1 (psbA, P83755); photosystem II CP47 chlorophyll apoprotein (psbB, P56777); photosystem II CP43 chlorophyll apoprotein (psbC, P56778); ribose-5-phosphate isomerase 1 (RSW10, Q9C998); photosystem II reaction center protein K (psbK, P56782); photosystem II cytochrome b559 subunit beta (psbF, P62095); photosystem II cytochrome b559 subunit alpha (psbE, P56779); photosystem II reaction center protein J (psbJ, P56781); photosystem II reaction center protein L (psbL, P60129); photosystem II oxygen-evolving enhancer protein 1 (PSBO1, P23321); photosystem II reaction center protein I (psbI, P62100); photosystem II oxygen-evolving enhancer protein 3 (PSBQA, Q9XFT3); photosystem II oxygen-evolving enhancer protein 2 (PSBP-1, Q42029); photosystem II reaction center protein H (psbH, P56780); photosystem II reaction center protein M (psbM, P62109); photosystem II 22kDa protein (NPQ4, Q9XF91); photosystem II 10kDa protein (PSBR, P27202); photosystem II PsbW protein (PSBW, Q39194); photosystem II PsbT protein (psbT, P61839); cytochrome b6; photosystem II 13kDa protein (PSB28, Q8W0Y8); apocytochrome f (petA, P56771); cytochrome b6-f complex subunit 4 (petD, P56774); photosystem II PsbY protein; photosystem II Psb27 protein (PSB27, Q9LR64); photosystem II PsbZ protein; cytochrome b6-f complex subunit 5; cytochrome b6-f complex subunit 8; cytochrome b6-f complex iron-sulfur subunit (PETC, Q9ZR03); Phosphoglycerate kinase 1, chloroplastic (PGK1, Q9LD57); phosphoribulokinase (PRK, P25697); F-type ATPase subunit beta (atpB, P19366); photosystem I subunit O (PSAO, Q949Q5); F-type ATPase subunit gamma 1 (ATPC1, Q01908); F-type ATPase subunit alpha (atpA, P56757); photosystem I subunit X (PSAK, Q9SUI5); photosystem I subunit IX (psaJ, P56769); photosystem I reaction center subunit N (PSAN, P49107); photosystem I subunit XI (PSAL, Q9SUI4); photosystem I subunit VIII (psaI, P56768); photosystem I subunit VI-1 (PSAH2, Q9SUI6); F-type ATPase subunit b (AT2G07707, P93303); F-type ATPase subunit a (atpI, P56758); ferredoxin-NADP+ reductase (FNR1, Q9FKW6); F-type ATPase subunit delta (ATPD, Q9SSS9); F-type ATPase subunit c (atpH, P56760); F-type ATPase subunit epsilon (atpE, P09468); fructose-bisphosphate aldolase (chloroplastic) (FBA1, Q9SJU4); photosystem I subunit VII (psaC, P62090); photosystem I P700 chlorophyll a apoprotein A2 (psaB, P56767); photosystem I subunit IV A (psaE1, Q9S831); photosystem I subunit II-I (psaD1, Q9S7H1); photosystem II PsbP domain-containing protein 1 (PPD1, O23403); plastocyanin (DRT112, P42699); photosystem I P700 chlorophyll a apoprotein A1 (psaA, P56766); photosystem II inner membrane protein ALBINO3 (ALB3, Q8LBP4); photosystem I subunit V (PSAG, Q9S7N7); photosystem I subunit III (PSAF, Q9SHE8)

Metabolites:
3-Phosphoglyceric acid; Adenosine diphosphate; Adenosine triphosphate; Carbon dioxide; D-Erythrose 4-phosphate; D-Glyceraldehyde 3-phosphate; D-Ribose 5-phosphate; D-Ribulose 5-phosphate; D-ribulose-1,5-bisphosphate; D-sedoheptulose 7-phosphate; Dihydroxyacetone phosphate; Electron; Fructose 1,6-bisphosphate; Fructose 6-phosphate; Glyceric acid 1,3-biphosphate; Hydrogen Ion; NADP; NADPH; Oxygen; Phosphate; Sedoheptulose 1,7-bisphosphate; Water; Xylulose 5-phosphate; oxidized ferredoxin [iron-sulfur] cluster; plastoquinol; plastoquinone; reduced ferredoxin [iron-sulfur] cluster

References:
PMID 15533878, PMID 24272625, PMID 16669773, PMID 1651130, PMID 11130712, PMID 27862469, PMID 10574454, PMID 9193094